N-acetylneuraminate 4-O-acetyltransferase
Rhea reaction RHEA:18305

Enzyme classification: EC 2.3.1.44, N-acetylneuraminate 4-O-acetyltransferase
Equation: N-acetylneuraminate + acetyl-CoA = N-acetyl-4-O-acetylneuraminate + CoA
Left side:
- N-acetylneuraminate: CHEBI:35418; formula C11H18NO9, charge -1; SMILES CC(=O)N[C@H]1[C@H]([C@H](O)[C@H](O)CO)OC(O)(C(=O)[O-])C[C@@H]1O
- acetyl-CoA [acetyl-CoA(4−)]: CHEBI:57288; formula C23H34N7O17P3S, charge -4; SMILES CC(=O)SCCNC(=O)CCNC(=O)[C@H](O)C(C)(C)COP(=O)([O-])OP(=O)([O-])OC[C@H]1O[C@@H](n2cnc3c(N)ncnc32)[C@H](O)[C@@H]1OP(=O)([O-])[O-]
Right side:
- N-acetyl-4-O-acetylneuraminate: CHEBI:29006; formula C13H20NO10, charge -1; SMILES CC(=O)N[C@H]1[C@H]([C@H](O)[C@H](O)CO)OC(O)(C(=O)[O-])C[C@@H]1OC(C)=O
- CoA [coenzyme A(4−)]: CHEBI:57287; formula C21H32N7O16P3S, charge -4; SMILES CC(C)(COP(=O)([O-])OP(=O)([O-])OC[C@H]1O[C@@H](n2cnc3c(N)ncnc32)[C@H](O)[C@@H]1OP(=O)([O-])[O-])[C@@H](O)C(=O)NCCC(=O)NCCS
Reaction SMILES (left to right): [H][C@@]1([C@H](O)[C@H](O)CO)OC(O)(C(=O)[O-])C[C@H](O)[C@H]1NC(C)=O.CC(=O)SCCNC(=O)CCNC(=O)[C@H](O)C(C)(C)COP(=O)([O-])OP(=O)([O-])OC[C@H]1O[C@@H](N2C=NC3=C2N=CN=C3N)[C@H](O)[C@@H]1OP(=O)([O-])[O-]>>[H][C@@]1([C@H](O)[C@H](O)CO)OC(O)(C(=O)[O-])C[C@H](OC(C)=O)[C@H]1NC(C)=O.CC(C)(COP(=O)([O-])OP(=O)([O-])OC[C@H]1O[C@@H](N2C=NC3=C2N=CN=C3N)[C@H](O)[C@@H]1OP(=O)([O-])[O-])[C@@H](O)C(=O)NCCC(=O)NCCS
Status: approved, chemically balanced.
Gene Ontology function: GO:0047185 N-acetylneuraminate 4-O-acetyltransferase activity
Cross-references: MetaCyc 2.3.1.44-RXN; KEGG R01806

Literature: PMID:5425947, PMID:5446640
